Pathway figure: Predicting diabetic kidney disease with serum metabolomics and gut microbiota
Paper: Predicting diabetic kidney disease with serum metabolomics and gut microbiota. Yuyun Hu, et al. Sci Rep. 2025;15(NA). PMC11982385, F10

Caption: Schematic diagram of phenylalanine metabolism, tryptophan metabolism, glycine, serine and threonine metabolism, citrate cycle (TCA cycle), alanine, aspartate and glutamate metabolism, arginine and proline metabolism, pentose phosphate pathway, and their relevant differential metabolite alterations during DKD occuration. The upregulated metabolites in the DKD group were labeled with red and downregulated metabolites in the DKD group with blue
